# alpha-aminobutyryl histidine hydrolase
KEGG reaction R01992

Equation:
Homocarnosine + H2O <=> 4-Aminobutanoate + L-Histidine

Compounds:
* H2O (C00001, H2O)
* L-Histidine (C00135, C6H9N3O2)
* 4-Aminobutanoate (C00334, C4H9NO2)
* Homocarnosine (C00884, C10H16N4O3)

Substrate-product pairs:
* L-Histidine / Homocarnosine (RC00064)
* 4-Aminobutanoate / Homocarnosine (RC00090)

Pathways:
* Arginine and proline metabolism (map00330)
* Metabolic pathways (map01100)

Enzymes:
* cytosol nonspecific dipeptidase (EC 3.4.13.18)
* beta-Ala-His dipeptidase (EC 3.4.13.20)

Orthologs:
* beta-Ala-His dipeptidase (CNDP1, K05604): human CNDP1
* cytosolic nonspecific dipeptidase (CNDP2, K08660): human CNDP2

Cross-references:
* RHEA: 59575
